PRPF19
Type: protein
Organism: Homo sapiens
Identifier: Q9UMS4
Protein name: Pre-mRNA-processing factor 19

Targets:
PRPF19 is a component of PRP19-CDC5L (complex). PMID 20176811
PRPF19 up-regulates the activity of PRPF3 by polyubiquitination. PMID 20595234
PRPF19 up-regulates the activity of RPA1 by polyubiquitination. PMID 24332808
PRPF19 up-regulates the activity of RPA2 by polyubiquitination. PMID 24332808